Distinct antiviral mechanisms in differentiated versus undifferentiated cells
Attenuated innate immunity in embryonic stem cells: mechanisms and therapeutic applications. Sheng Chen, et al. Cell Biosci. 2026;16(NA). PMC12821913, F1

Distinct antiviral mechanisms in differentiated versus undifferentiated cells. Differentiated somatic cells primarily rely on a IFN-based innate immune response to combat viral infections. Upon recognition of PAMPs such as LPS by TLRs, downstream signaling cascades are activated via TRAF6 and the IKK complex, leading to nuclear translocation of NF-κB and IRF5. These transcription factors induce the expression of pro-inflammatory cytokines and type I IFNs, which in turn activate ISGs to establish an antiviral state. In contrast, undifferentiated ESCs exhibit attenuated TLR signaling and IFN production. Instead, they utilize an RNAi-based mechanism as a primary antiviral strategy. Viral dsRNA is processed by Dicer into siRNAs, which are incorporated into the RNA-induced silencing complex (RISC) to mediate sequence-specific cleavage of viral RNA. This IFN-independent antiviral pathway enables ESCs to limit viral replication while avoiding the cytotoxic effects associated with IFN signaling

Candidate Homo sapiens genes, from OCR of the figure and alias matching: IRF6, TLR1, TLR2, TLR3, TLR4, TLR5, TLR6, TLR7, TLR8, TLR9, TLR10, CHUK, IKBKB, IKBKG, IKBKE, TBK1, NFKB1, TRAF6, IRF5, DICER1, SCPEP1, IFNA1
